Curated chemical-gene interactions, Comparative Toxicogenomics Database
Organism: Oncorhynchus mykiss

The compound results in decreased expression of mRNA:
- ACTG1, ALDOA, APOA4, BACH1, BAG4, CAT, CYP2J2, CYP4F3, FABP6, FBP2, GAPDH, H1-4, HBA, HBB, HLA-A, HSP27, MARCO, MMP13, MMP9, NDRG1, PCNP, TF, UNC13B (PMID 15963578)
- AIFM1, SIAH2 (PMID 15240111)

The compound results in increased expression of mRNA:
- APCS, ARF4, ATP6, COX1, COX3, DKC1, FABP6, FADS2, FN1, FTH1, GSTP1, HBA, HSP90AB1, HSPA8, MT1L, ND2, ND4, TF, TIAL1 (PMID 15963578)

Compound: pyrene (MeSH C030984)
